Antidiabetic compound 2-dodecyl-6-methoxycyclohexa-2,5-diene-1,4-dione, isolated from averrhoa carambola L., demonstrates significant antitumor potential against human breast cancer cells
The antidiabetic compound 2-dodecyl-6-methoxycyclohexa-2,5-diene-1,4-dione, isolated from averrhoa carambola L., demonstrates significant antitumor potential against human breast cancer cells. Ying Gao, et al. Oncotarget. 2015 Sep 15;6(27):24304-24319. PMC4695187, Figure 8

↑Up-regulation; ↓Down-regulation.

Possible Homo sapiens genes, matched automatically to the figure's text: TNF, BID, XIAP
